Glycine
organism not stated, Comparative Toxicogenomics Database, MeSH D005998

Glycine results in increased activity of protein:
- GLRA1 (PMID 32209479)

Interactions in context:
- Cannabidiol inhibits the reaction [Cocaine inhibits the reaction [Glycine results in increased activity of GLRA1 protein]] (PMID 32209479)
- Cocaine inhibits the reaction [Glycine results in increased activity of GLRA1 protein] (PMID 32209479)
- Dronabinol inhibits the reaction [Cocaine inhibits the reaction [Glycine results in increased activity of GLRA1 protein]] (PMID 32209479)
